Regulon: Leu_leader regulon
Species: Shewanella sediminis HAW-EB3
Database: RegPrecise 3
Biological process: Branched-chain amino acid biosynthesis
Regulator family: RF00512
Regulog: Leu_leader - Shewanellaceae
Regulator type: RNA regulatory element
Size: 4 genes in 1 operons
Method: comparative genomics reconstruction; positions are relative to the first gene's start codon

Regulated operons:
Operon leuA-leuB-leuC-leuD
  Element: ATGAAAATTAAAAGT... at -194 (score 20.8)
  leuA (Ssed_0393): 2-isopropylmalate synthase (EC 2.3.3.13)
  leuB (Ssed_0394): 3-isopropylmalate dehydrogenase (EC 1.1.1.85)
  leuC (Ssed_0395): 3-isopropylmalate dehydratase large subunit (EC 4.2.1.33)
  leuD (Ssed_0396): 3-isopropylmalate dehydratase small subunit (EC 4.2.1.33)
